# riviciclib
Type: synthetic organic

Targets:
- cyclin dependent kinase 1 [CDK1] (inhibitor, inhibition; pIC50 7.1; human; PMID 17363486)
- cyclin dependent kinase 4 [CDK4] (inhibitor, inhibition; pIC50 7.2; human; PMID 17363486)
- cyclin dependent kinase 9 [CDK9] (inhibitor, inhibition; pIC50 7.7; human; PMID 17363486)